KLHL11
Organism: Homo sapiens
Identifier: Q9NVR0
Protein name: Kelch-like protein 11

Regulation collected from pathway and interaction resources:
FOXP3 (Forkhead box protein P3) regulates transcription of KLHL11 [HTRIdb; PMID 20554955]
Binding partners, no direction known: CUL3 [BioGRID, HINT, Lit-BM-17; PMID 23349464, 33961781, 21145461]

Intercellular roles and location: intracellular